5-Hydroxymethyl-2-furaldehyde + Oxygen <=> Furan-2,5-dicarbaldehyde + Hydrogen peroxide
KEGG reaction R10853

[Equation]
5-Hydroxymethyl-2-furaldehyde + Oxygen <=> Furan-2,5-dicarbaldehyde + Hydrogen peroxide

[Compounds]
- Oxygen (C00007, O2)
- Hydrogen peroxide (C00027, H2O2)
- 5-Hydroxymethyl-2-furaldehyde (C11101, C6H6O3)
- Furan-2,5-dicarbaldehyde (C20899)

[Substrate-product pairs]
- 5-Hydroxymethyl-2-furaldehyde / Furan-2,5-dicarbaldehyde (RC00116)
- Oxygen / Hydrogen peroxide (RC02755)

[Enzymes]
- 5-(hydroxymethyl)furfural oxidase (EC 1.1.3.47)

[Comment]
- a part of multi-step reaction (see R10858, R10853+R10854+R10855+R10856+R10857)

[Cross-references]
- RHEA: 43507
